NUMA1 (Homo sapiens): relations recorded in PhosphoSitePlus

NUMA1 has its phosphorylation controlled by ABL1 [PMID 15592455, 17360941, 18669648, 20562096, 20736484, 21403953 and 5 more]; AURKA [PMID 18212344, 18220336, 18669648, 19276368, 19691289, 20068231 and 33 more]; AURKB [PMID 16964243, 18212344, 18220336, 18234856, 18669648, 19276368 and 36 more]; CDK1 [PMID 7593190, 7769006, 8838651, 9202389, 16964243, 18212344 and 26 more]; CDK2 [PMID 16565220, 16964243, 18669648, 18847512, 19081932, 19690332 and 8 more].